Pathway: L-tryptophan biosynthesis
Organism: Dehalococcoides mccartyi (strain CBDB1)

Class: Amino-acid biosynthesis

Sub-pathway: L-tryptophan from chorismate
Step 2 of 5: Anthranilate phosphoribosyltransferase, gene trpD (cbdbA1444), UniProt Q3ZZ15, EC 2.4.2.18
  N-(5-phospho-beta-D-ribosyl)anthranilate + diphosphate = 5-phospho-alpha-D-ribose 1-diphosphate + anthranilate [RHEA:11768]
  Cofactors: Mg(2+)
  Evidence for the pathway: by sequence model
Step 3 of 5: N-(5'-phosphoribosyl)anthranilate isomerase, gene trpF (cbdbA1447), UniProt Q3ZZ13, EC 5.3.1.24
  N-(5-phospho-beta-D-ribosyl)anthranilate = 1-(2-carboxyphenylamino)-1-deoxy-D-ribulose 5-phosphate [RHEA:21540]
  Evidence for the pathway: by sequence model
Step 4 of 5: Indole-3-glycerol phosphate synthase, gene trpC (cbdbA1445), UniProt Q3ZZ14, EC 4.1.1.48
  1-(2-carboxyphenylamino)-1-deoxy-D-ribulose 5-phosphate + H(+) = (1S,2R)-1-C-(indol-3-yl)glycerol 3-phosphate + CO2 + H2O [RHEA:23476]
  Evidence for the pathway: by sequence model
Step 5 of 5: Tryptophan synthase alpha chain, gene trpA (cbdbA1451), UniProt Q3ZZ10, EC 4.2.1.20
  (1S,2R)-1-C-(indol-3-yl)glycerol 3-phosphate + L-serine = D-glyceraldehyde 3-phosphate + L-tryptophan + H2O [RHEA:10532]
  Function: The alpha subunit is responsible for the aldol cleavage of indoleglycerol phosphate to indole and glyceraldehyde 3-phosphate.
  Evidence for the pathway: by sequence model
